Pathway figure: Hypothetical model for H2O2-induced signalling pathway in promoting human UCB-MSCs motility
Paper: Reactive oxygen species induce MMP12-dependent degradation of collagen 5 and fibronectin to promote the motility of human umbilical cord-derived mesenchymal stem cells. Seung Pil Yun, et al. Br J Pharmacol. 2014 Jul;171(13):3283-3297. PMC4080981, F7

Caption: A hypothetical model for H2O2-induced signalling pathway in promoting human UCB-MSCs motility. For induction of human UCB-MSCs motility, H2O2 increased ERK and p38MAPK phosphorylation via PKCα activation, thereby stimulating NF-κB and GSK-3β activation that are necessary for MMP12-mediated degradation of COL-5 and FN. Bis, bisindolylmaleimide I; Sta, staurosporine.
